Pathway figure: A New CDK4/6 and PI3K/AKT Multiple Kinase Inhibitor Aminoquinol for the Treatment of Hepatocellular Carcinoma
Paper: Discovery of a New CDK4/6 and PI3K/AKT Multiple Kinase Inhibitor Aminoquinol for the Treatment of Hepatocellular Carcinoma. Zhong-Kun Xia, et al. Front Pharmacol. 2021;12:691769. PMC8320333, F8
Possible Homo sapiens genes, matched automatically to the figure's text: CDK6, CDK4, MTOR

Caption: Mechanisms of aminoquinol. Aminoquinol inhibited CDK4/6 phosphorylation and the complex with cyclinD, blocked the phosphorylation of RB and the releases of pRB via its association with transcription factor E2F, and subsequently inhibited the cell cycle to proceed from G1 to S-phase. In addition, aminoquinol also suppressed the signal pathway PI3K/AKT/mTOR, therefore inhibited cell proliferation and promoted apoptosis.
